RAVE complex
Organism: Schizosaccharomyces pombe 972h-
Complex Portal accession: CPX-25781
Also called: Regulator of the H+-ATPase of vacuolar and endosomal membranes complex

Mediates both the biosynthetic assembly and the glucose-induced reassembly of the V-ATPase (CPX-1193). Binds to V1 released from the vacuolar membrane by glucose deprivation and releases V1 upon glucose readdition. Appears to be aiding cytosolic V1 complexes to assemble with V0 at the membrane.

Gene Ontology: endomembrane system (GO:0012505); RAVE complex (GO:0043291); vacuolar proton-transporting V-type ATPase complex assembly (GO:0070072)

Components:
- rav2 (Regulator of V-ATPase in vacuolar membrane protein 2, UniProt O74387)
- skp1 (Suppressor of kinetochore protein 1, UniProt Q9Y709)
- rav1 (Regulator of V-ATPase in vacuolar membrane protein 1, UniProt Q9Y817)

Evidence: biological system reconstruction evidence based on inference from background scientific knowledge used in manual assertion (ECO:0005547)
References: PMID 18441123